Translation in Escherichia coli O157:H7 str. Sakai
Subsystem of iECs_1301, a genome-scale metabolic model of Escherichia coli O157:H7 str. Sakai. It holds 1 reaction and 1 gene.

1. Pseudouridylate synthase (PSUDS)
   2 H+ + Alpha-D-Ribose 5-phosphate + Uracil -> H2O + Pseudouridine 5 phosphate C9H11N2O9P  (cytosol)
   Genes: ECs3457
   MetaNetX MNXR103310